Anaplerotic Reactions in Corynebacterium glutamicum ATCC 13032
Subsystem of iCW773R, a genome-scale metabolic model of Corynebacterium glutamicum ATCC 13032. It holds 8 reactions and 7 genes.
The model file names no subsystems; reactions are grouped by the subsystem or pathway that their identifiers have in BiGG, VMH, KEGG or MetaCyc, so a group may be only a fragment of its pathway.

1. Isocitrate lyase, EC 4.1.3.1
   Isocitrate → Glyoxylate + Succinate  (cytosol)
   Genes: aceA [Cgl2331]

2. malate synthase, EC 2.3.3.9
   Acetyl-CoA + Glyoxylate + H2O → CoA + H+ + L-Malate  (cytosol)
   Genes: Cgl2330

3. malic enzyme (NAD), EC 1.1.1.38
   L-Malate + NAD+ → CO2 + NADH + Pyruvate  (cytosol)
   Genes: CGL_RS01240 [Cgl0234] or CGL_RS14980 [Cgl3007]

4. malic enzyme (NADP), EC 1.1.1.40
   L-Malate + NADP+ → CO2 + NADPH + Pyruvate  (cytosol)
   Genes: CGL_RS14980 [Cgl3007]

5. inorganic diphosphatase, EC 3.6.1.1
   H2O + Diphosphate → H+ + 2 Phosphate  (cytosol)
   Genes: CGL_RS13460 [Cgl2700]

6. inorganic triphosphatase, EC 3.6.1.1
   H2O + Inorganic triphosphate → H+ + Phosphate + Diphosphate  (cytosol)
   Genes: CGL_RS13460 [Cgl2700]

7. phosphoenolpyruvate carboxylase, EC 4.1.1.31
   CO2 + H2O + Phosphoenolpyruvate → H+ + Oxaloacetate + Phosphate  (cytosol)
   Genes: ppc [Cgl1585]

8. phosphoenolpyruvate carboxykinase, EC 4.1.1.32
   ATP + Oxaloacetate → ADP + CO2 + Phosphoenolpyruvate  (cytosol)
   Genes: Cgl2864